A lipid-related gene of Rattus norvegicus (LIPID MAPS Proteome Database).

EC Number: 2.7.11.13;
Summary: enriched in the neurons of the central nervous system and the spinal cord [RGD, Feb 2006]
KEGG pathways: African trypanosomiasis; Aldosterone-regulated sodium reabsorption; Amoebiasis; Amphetamine addiction; Calcium signaling pathway; Cholinergic synapse; Circadian entrainment; Dopaminergic synapse; Endocrine and other factor-regulated calcium reabsorption; ErbB signaling pathway; Fc epsilon RI signaling pathway; Fc gamma R-mediated phagocytosis; Focal adhesion; GABAergic synapse; Gap junction; Gastric acid secretion; Glioma; Glutamatergic synapse; HIF-1 signaling pathway; Hepatitis B; Inflammatory mediator regulation of TRP channels; Insulin secretion; Leukocyte transendothelial migration; Long-term depression; Long-term potentiation; MAPK signaling pathway; Melanogenesis; MicroRNAs in cancer; Morphine addiction; Natural killer cell mediated cytotoxicity; Non-small cell lung cancer; Oxytocin signaling pathway; Pancreatic secretion; Pathways in cancer; Phosphatidylinositol signaling system; Proteoglycans in cancer; Rap1 signaling pathway; Ras signaling pathway; Retrograde endocannabinoid signaling; Salivary secretion; Serotonergic synapse; Thyroid hormone signaling pathway; Thyroid hormone synthesis; Tight junction; VEGF signaling pathway; Vascular smooth muscle contraction; Wnt signaling pathway; mTOR signaling pathway
Reactome pathways: Ca-dependent events; CaM pathway; Calmodulin induced events; DAG and IP3 signaling; DAP12 interactions; DAP12 signaling; Disease; Disinhibition of SNARE formation; Downstream signal transduction; Downstream signaling of activated FGFR; EGFR interacts with phospholipase C-gamma; G alpha (z) signalling events; G-protein mediated events; GPCR downstream signaling; Glutamate Binding, Activation of AMPA Receptors and Synaptic Plasticity; Hemostasis; Immune System; Innate Immune System; NGF signalling via TRKA from the plasma membrane; Neuronal System; Neurotransmitter Receptor Binding And Downstream Transmission In The Postsynaptic Cell; Opioid Signalling; PCP/CE pathway; PLC beta mediated events; PLC-gamma1 signalling; PLCG1 events in ERBB2 signaling; Phospholipase C-mediated cascade; Platelet activation, signaling and aggregation; Response to elevated platelet cytosolic Ca2+; Signal Transduction; Signaling by EGFR; Signaling by EGFR in Cancer; Signaling by ERBB2; Signaling by FGFR; Signaling by FGFR in disease; Signaling by GPCR; Signaling by PDGF; Signaling by Wnt; Signalling by NGF; Trafficking of AMPA receptors; Trafficking of GluR2-containing AMPA receptors; Transmission across Chemical Synapses; WNT5A-dependent internalization of FZD4; beta-catenin independent WNT signaling
GO function: ATP binding (IEA); calcium-dependent protein kinase C activity (IDA); protein kinase C activity (IDA); protein serine/threonine/tyrosine kinase activity (IEA); zinc ion binding (IEA)
GO process: chemosensory behavior (IEA); innervation (IEA); intracellular signal transduction (NAS); learning or memory (IEP); negative regulation of neuron apoptotic process (IMP); negative regulation of protein catabolic process (IEA); negative regulation of protein ubiquitination (IEA); positive regulation of mismatch repair (IEA); protein autophosphorylation (IDA); response to morphine (ISS); response to pain (ISS); response to stress (IDA); synaptic transmission (NAS)
GO component: cell-cell junction (IEA); cytosol (IDA); dendrite (IDA); neuron projection (IDA); nucleus (IEA); perinuclear region of cytoplasm (IDA); plasma membrane (IDA); synaptic membrane (IEA)
Domains: AGC-kinase, C-terminal; C2 domain; Diacylglycerol/phorbol-ester binding; Protein kinase C, alpha/beta/gamma types; Protein kinase C-like, phorbol ester/diacylglycerol-binding domain; Protein kinase domain; Protein kinase, ATP binding site; Protein kinase, C-terminal; Protein kinase-like domain; Serine/threonine-protein kinase, active site; Serine/threonine/dual specificity protein kinase, catalytic domain

This is Prkcg, protein kinase C, gamma (Rattus norvegicus).